NAV1 (neuron navigator 1)
Signalling relations curated in SPIKE. Organism: Homo sapiens.

Interacts with: APC (Y2H) [PMID 20936779]; TBC1D4 (Y2H) [PMID 17145710]